L-methionine degradation
Source: HumanCyc, through Pathway Commons. Organism: Homo sapiens.
Pathway Commons derived these pairs by rule from the database's reactions. Any PMIDs belong to those reactions, and may not test the pair.

Binary relations derived from the pathway's reactions:
- L-methionine zwitterion is consumed under control of MAT1A [PMID 8770875, 9175157, 9482646, 10514445, 10644686, 12163696]; MAT2A, MAT2B [PMID 9175157, 10514445, 10644686, 12163696].
- S-adenosyl-L-homocysteine zwitterion is consumed under control of AHCYL1, AHCYL2; AHCY [PMID 9586999, 12590576, 15024124, 18769049].
- L-methionine zwitterion is used to produce S-adenosyl-L-methionine zwitterion [PMID 9175157, 10514445, 10644686, 12163696].
- S-adenosyl-L-homocysteine zwitterion is used to produce adenosine [PMID 9586999, 12590576]; L-homocysteine zwitterion, S-adenosyl-L-methionine zwitterion.
- S-adenosyl-L-methionine zwitterion is used to produce S-adenosyl-L-homocysteine zwitterion [PMID 14705, 657528, 1508200, 1556110, 2585022, 2758725 and 350 more].
- AHCY controls production of adenosine [PMID 1711890, 2596825, 7305945, 9586999, 12590576, 18769049]; L-homocysteine zwitterion [PMID 18769049].
- Each of AHCYL1, AHCYL2 controls production of L-homocysteine zwitterion, adenosine.
- Each of MAT1A, MAT2A, MAT2B controls production of S-adenosyl-L-methionine zwitterion [PMID 9175157, 10514445, 10644686, 12163696].
- Found in complexes with one another: MAT2A, MAT2B [PMID 14681455, 25075345].

Genes (6): AHCY, AHCYL1, AHCYL2, MAT1A, MAT2A, MAT2B
Small molecules (5): L-homocysteine zwitterion; L-methionine zwitterion; S-adenosyl-L-homocysteine zwitterion; S-adenosyl-L-methionine zwitterion; adenosine